Pathway: glycolysis
Organism: Enterococcus faecalis (strain ATCC 700802 / V583)

Class: Carbohydrate degradation

Sub-pathway: D-glyceraldehyde 3-phosphate and glycerone phosphate from D-glucose
Step 2 of 4: Glucose-6-phosphate isomerase, gene pgi (EF_1416), UniProt Q835G1, EC 5.3.1.9
  alpha-D-glucose 6-phosphate = beta-D-fructose 6-phosphate [RHEA:11816]
  Location: Cytoplasm
  Function: Catalyzes the reversible isomerization of glucose-6-phosphate to fructose-6-phosphate.
  Evidence for the pathway: by sequence model
Step 3 of 4: ATP-dependent 6-phosphofructokinase, gene pfkA (EF_1045), UniProt Q836R3, EC 2.7.1.11
  beta-D-fructose 6-phosphate + ATP = beta-D-fructose 1,6-bisphosphate + ADP + H(+) [RHEA:16109]
  Cofactors: Mg(2+)
  Regulation: Allosterically activated by ADP and other diphosphonucleosides, and allosterically inhibited by phosphoenolpyruvate.
  Location: Cytoplasm
  Evidence for the pathway: by sequence model

Sub-pathway: D-glyceraldehyde 3-phosphate from glycerone phosphate
Step 1 of 1: Triosephosphate isomerase, gene tpiA (EF_1962), UniProt Q833J0, EC 5.3.1.1
  D-glyceraldehyde 3-phosphate = dihydroxyacetone phosphate [RHEA:18585]
  Location: Cytoplasm
  Evidence for the pathway: by sequence model

Sub-pathway: pyruvate from D-glyceraldehyde 3-phosphate
Step 2 of 5: Phosphoglycerate kinase, gene pgk (EF_1963), UniProt Q833I9, EC 2.7.2.3
  (2R)-3-phosphoglycerate + ATP = (2R)-3-phospho-glyceroyl phosphate + ADP [RHEA:14801]
  Location: Cytoplasm
  Evidence for the pathway: by sequence model
Step 3 of 5: 2,3-bisphosphoglycerate-dependent phosphoglycerate mutase, gene gpmA (EF_0195), UniProt Q839H4, EC 5.4.2.11
  (2R)-2-phosphoglycerate = (2R)-3-phosphoglycerate [RHEA:15901]
  Function: Catalyzes the interconversion of 2-phosphoglycerate and 3-phosphoglycerate.
  Evidence for the pathway: by sequence model
Step 4 of 5: Enolase, gene eno (EF_1961), UniProt P0DM31, EC 4.2.1.11
  (2R)-2-phosphoglycerate = phosphoenolpyruvate + H2O [RHEA:10164]
  Cofactors: Mg(2+)
  Location: Cytoplasm. Secreted. Cell surface
  Evidence for the pathway: by sequence model
